Measured equilibrium constants and enthalpies of enzyme-catalysed reactions
adenosine(aq) + H2O(l) = adenine(aq) + D-ribose(aq)
  Camici M.; Sgarrella F.; Ipata P.L.; Mura U.; Arch. Biochem. Biophys.; 205 191 (1980). Method: spectrophotometry. Buffer: Tris + HCl (0.107 mol dm-3).
  - K' 53, T 298.15 K, pH 7, rating B

Thermodynamics of the reactions of adenosine nucleosidase (EC 3.2.2.7), NIST TECRDB.